Organism: Rattus norvegicus
Source: PhosphoSitePlus kinase-substrate dataset
Notation: residue and position, then seven residues on each side, with modifiable residues in lower case

Substrates (1):
- Drd1 (dopamine receptor D1): T428 sVILDYDtDVsLEKI (in vivo, human kinase); S431 LDYDtDVsLEKIQPV (in vivo, human kinase)

Kinase: Grk4 (G protein-coupled receptor kinase 4)
